glycine betaine biosynthesis II (Gram-positive bacteria) (MetaCyc pathway; reactions matched in BKMS-react)

1. Choline + NAD+ <=> Betaine aldehyde + NADH + H+
   enzyme:  (EC 1.1.1); alcohol dehydrogenase (EC 1.1.1.1) [Homo sapiens ADH1A, ADH1B, ADH1C, ADH6, ADH7, ADH5; Mus musculus Adh1, Adh7, Adh5; Saccharomyces cerevisiae S288C ADH1, ADH2, ADH3, ADH4, ADH5, SFA1; Escherichia coli K-12 yiaY, adhE, adhP, eutG, frmA; Arabidopsis thaliana ADH1, At1g22430, At1g22440, At1g32780, At1g64710, At4g22110, At5g24760, At5g42250, ADH2]
   note: natural substrates
   ids: KEGG R08557; MetaCyc RXN-6021
2. betaine aldehyde + NAD+ + H2O = betaine + NADH + 2 H+
   enzyme: aminobutyraldehyde dehydrogenase (EC 1.2.1.19) [Homo sapiens ALDH1A1, ALDH9A1, ALDH2; Mus musculus Aldh1a1, Aldh9a1, Aldh2; Escherichia coli K-12 patD, puuC; Arabidopsis thaliana ALDH10A8, ALDH10A9]; glycolaldehyde dehydrogenase (EC 1.2.1.21) [Escherichia coli K-12 aldA]; succinate-semialdehyde dehydrogenase (NAD+) (EC 1.2.1.24) [Homo sapiens ALDH2, ALDH5A1; Mus musculus Aldh2, Aldh5a1; Escherichia coli K-12 puuC; Arabidopsis thaliana ALDH5F1]; aldehyde dehydrogenase (NAD+) (EC 1.2.1.3) [Homo sapiens ALDH1A1, ALDH1B1, ALDH3A2, ALDH3B2, ALDH7A1, ALDH9A1, ALDH2; Mus musculus Aldh1a1, Aldh1a7, Aldh1b1, Aldh3a2, Aldh3b2, Aldh3b3, Aldh7a1, Aldh9a1, Aldh2; Saccharomyces cerevisiae S288C ALD2, ALD3, HFD1; Arabidopsis thaliana ALDH22A1, ALDH2B4, ALDH2B7, ALDH2C4, ALDH3F1, ALDH3H1, ALDH3I1, ALDH7B4; Bacillus subtilis subsp. subtilis str. 168 ywdH, aldX, dhaS, aldY]; 4-trimethylammoniobutyraldehyde dehydrogenase (EC 1.2.1.47) [Homo sapiens ALDH9A1; Mus musculus Aldh9a1; Arabidopsis thaliana ALDH10A8, ALDH10A9]; betaine-aldehyde dehydrogenase (EC 1.2.1.8) [Homo sapiens ALDH7A1; Mus musculus Aldh7a1; Escherichia coli K-12 betA, betB; Arabidopsis thaliana ALDH10A8, ALDH10A9; Bacillus subtilis subsp. subtilis str. 168 gbsA]
   note: natural substrates
   ids: KEGG R02565; MetaCyc BADH-RXN; SABIO-RK 2478; BRENDA BR36784
Gene names in square brackets are Swiss-Prot proteins with that EC number.